EC 3.6.1.14: adenosine-tetraphosphatase

Reaction catalysed:
- adenosine 5'-tetraphosphate + H2O = phosphate + ATP + H(+)
Comments:
- Also acts on inosine tetraphosphate and tripolyphosphate but shows little or no activity with other nucleotides or polyphosphates.
Class: Hydrolases (EC 3.-.-.-) > Acting on acid anhydrides (EC 3.6.-.-) > In phosphorus-containing anhydrides (EC 3.6.1.-)
Rhea reactions: adenosine 5'-tetraphosphate + H2O = phosphate + ATP + H(+) (RHEA:24500)
Cofactors recorded on its proteins: Co(2+) (4), Mg(2+) (4), Mn(2+) (4)

Swiss-Prot proteins (4 in 4 organisms):
- Bos taurus (Bovine): PRUNE1 (Q5E9Y6)
- Homo sapiens (Human): PRUNE1 (Q86TP1)
- Mus musculus (Mouse): Prune1 (Q8BIW1)
- Rattus norvegicus (Rat): Prune1 (Q6AYG3)
